# 1-(5-phosphoribosyl)-5-[(5-phosphoribosylamino)methylideneamino]imidazole-4-carboxamide isomerase
EC 5.3.1.16
Class: Isomerases > Intramolecular oxidoreductases > Interconverting aldoses and ketoses, and related compounds
Systematic name: 1-(5-phospho-beta-D-ribosyl)-5-[(5-phospho-beta-D-ribosylamino)methylideneamino]imidazole-4-carboxamide aldose-ketose-isomerase
Also called: N-(5'-phospho-D-ribosylformimino)-5-amino-1-(5''-phosphoribosyl)-4-imidazolecarboxamide isomerase; phosphoribosylformiminoaminophosphoribosylimidazolecarboxamide isomerase; N-(phosphoribosylformimino) aminophosphoribosylimidazolecarboxamide isomerase; 1-(5-phosphoribosyl)-5-[(5-phosphoribosylamino)methylideneamino]imidazole-4-carboxamide ketol-isomerase; 1-(5-phosphoribosyl)-5-[(5-phosphoribosylamino)methylideneamino]imidazole-4-carboxamide aldose-ketose-isomerase

Reaction
* 1-(5-phospho-beta-D-ribosyl)-5-[(5-phospho-beta-D-ribosylamino)methylideneamino]imidazole-4-carboxamide = 5-[(5-phospho-1-deoxy-D-ribulos-1-ylamino)methylideneamino]-1-(5-phospho-beta-D-ribosyl)imidazole-4-carboxamide

Reactions in KEGG
* 5-(5-Phospho-D-ribosylaminoformimino)-1-(5-phosphoribosyl)-imidazole-4-carboxamide <=> N-(5'-Phospho-D-1'-ribulosylformimino)-5-amino-1-(5''-phospho-D-ribosyl)-4-imidazolecarboxamide (R04640)

Substrates
* 1-(5-phospho-beta-D-ribosyl)-5-[(5-phospho-beta-D-ribosylamino)methylideneamino]imidazole-4-carboxamide

Products
* 5-[(5-phospho-1-deoxy-D-ribulos-1-ylamino)methylideneamino]-1-(5-phospho-beta-D-ribosyl)imidazole-4-carboxamide

Pathways
* Histidine metabolism (map00340)
* Metabolic pathways (map01100)
* Biosynthesis of secondary metabolites (map01110)

Comment
* Involved in histidine biosynthesis.

Orthologs
* phosphoribosylformimino-5-aminoimidazole carboxamide ribotide isomerase (hisA, K01814): budding yeast HIS6; Arabidopsis APG10; E. coli hisA
* phosphoribosyl isomerase A (priA, K24017)

History
* EC 5.3.1.16 created 1972, modified 2000

References
* Margolies MN and Goldberger RF. Isolation of the fourth (isomerase) of histidine biosynthesis from Salmonella typhimurium. J Biol Chem 241:3262-9 (1966) PMID:5330429
